(3-ethoxycarbonyloxirane-2-carbonyl)leucine (3-methylbutyl) amide
Homo sapiens, Comparative Toxicogenomics Database, MeSH C568306

Effects on cell and tissue processes:
- [camostat co-treated with (3-ethoxycarbonyloxirane-2-carbonyl)leucine (3-methylbutyl) amide] results in decreased viral entry into host cell, in Lung, Cell Line, Tumor (PMID 32142651)
